Pinolidoxin
KEGG compound C08503

Properties:
Formula: C18H26O6
Exact mass: 338.1729
Mol weight: 338.39

Cross-references:
CAS: 152985-39-2
PubChem: 10696
KNApSAcK: C00001319
NIKKAJI: J843.332A
